murR regulon
Escherichia coli K-12 MG1655, CoryneRegNet 7

Regulator gene: b2427, DNA-binding transcriptional dual regulator MurR

Targets (1):
- murR (b2427), DNA-binding transcriptional dual regulator MurR: site GATATCGCCGCGGCG, experimental (RegulonDB)
